Left side:
- L-phenylalanine [L-phenylalanine zwitterion] (outside): CHEBI:58095; formula C9H11NO2, charge 0; SMILES [NH3+][C@@H](Cc1ccccc1)C(=O)[O-]
- L-methionine [L-methionine zwitterion] (inside): CHEBI:57844; formula C5H11NO2S, charge 0; SMILES CSCC[C@H]([NH3+])C(=O)[O-]
Right side:
- L-phenylalanine [L-phenylalanine zwitterion] (inside): CHEBI:58095; formula C9H11NO2, charge 0; SMILES [NH3+][C@@H](Cc1ccccc1)C(=O)[O-]
- L-methionine [L-methionine zwitterion] (outside): CHEBI:57844; formula C5H11NO2S, charge 0; SMILES CSCC[C@H]([NH3+])C(=O)[O-]
Reaction SMILES (left to right): [NH3+][C@@H](CC1=CC=CC=C1)C(=O)[O-].CSCC[C@H]([NH3+])C(=O)[O-]>>[NH3+][C@@H](CC1=CC=CC=C1)C(=O)[O-].CSCC[C@H]([NH3+])C(=O)[O-]
Status: approved, transport across a membrane, chemically balanced.

Enzymes curated in Swiss-Prot (9 proteins, 5 organisms):
- Homo sapiens (Human): SLC7A5, Large neutral amino acids transporter small subunit 1 (Q01650; experimental; PMID:11847106, PMID:12117417); SLC7A8, Large neutral amino acids transporter small subunit 2 (Q9UHI5; experimental; PMID:11847106, PMID:12117417)
- Mus musculus (Mouse): Slc7a8, Large neutral amino acids transporter small subunit 2 (Q9QXW9; by similarity); Slc7a5, Large neutral amino acids transporter small subunit 1 (Q9Z127; by similarity)
- Oryctolagus cuniculus (Rabbit): SLC7A5, Large neutral amino acids transporter small subunit 1 (Q7YQK4; by similarity); SLC7A8, Large neutral amino acids transporter small subunit 2 (Q9N1Q4; by similarity)
- Pongo abelii (Sumatran orangutan) (Pongo pygmaeus abelii): SLC7A8, Large neutral amino acids transporter small subunit 2 (Q5RAE3; by similarity)
- Rattus norvegicus (Rat): Slc7a5, Large neutral amino acids transporter small subunit 1 (Q63016; by similarity); Slc7a8, Large neutral amino acids transporter small subunit 2 (Q9WVR6; by similarity)

Literature: PMID:11847106, PMID:12117417

These participants make up RHEA:71039: L-phenylalanine(out) + L-methionine(in) = L-phenylalanine(in) + L-methionine(out)
